An enzyme

Reaction
* ATP + RNAn = diphosphate + RNAn+1

Reactions in KEGG
* ATP + RNA <=> Diphosphate + RNA (R00435)

Substrates
* ATP; RNAn

Products
* diphosphate; RNAn+1

This enzyme is polynucleotide adenylyltransferase.
EC 2.7.7.19
Class: Transferases > Transferring phosphorus-containing groups > Nucleotidyltransferases
Systematic name: ATP:polynucleotide adenylyltransferase
Also called: NTP polymerase; RNA adenylating enzyme; AMP polynucleotidylexotransferase; ATP-polynucleotide adenylyltransferase; ATP:polynucleotidylexotransferase; poly(A) polymerase; poly(A) synthetase; polyadenylate nucleotidyltransferase; polyadenylate polymerase; polyadenylate synthetase; polyadenylic acid polymerase; polyadenylic polymerase; terminal riboadenylate transferase; poly(A) hydrolase; RNA formation factors, PF1; adenosine triphosphate:ribonucleic acid adenylyltransferase

Comment
* Also acts slowly with CTP. Catalyses template-independent extension of the 3'- end of an RNA strand by one nucleotide at a time. Cannot initiate a chain de novo. The primer, depending on the source of the enzyme, may be an RNA or DNA fragment, or oligo(A) bearing a 3'-OH terminal group. See also EC 2.7.7.6 DNA-directed RNA polymerase.

Orthologs
* non-canonical poly(A) RNA polymerase PAPD5/7 (PAPD5_7, TRF4, K03514): human TENT4A, TENT4B; budding yeast PAP2; Arabidopsis AT5G53770
* speckle targeted PIP5K1A-regulated poly(A) polymerase (TUT1, K18709): human TUT1
* poly(A) polymerase (PAP, K14376): human PAPOLA, PAPOLB, PAPOLG; budding yeast PAP1; Arabidopsis PAPS1, PAPS2, PAPS3, nPAP
* poly(A) RNA polymerase, mitochondrial (MTPAP, K18060): human MTPAP
* Poxviridae poly(A) polymerase catalytic subunit (PAPL, K21315)
* terminal nucleotidyltransferase 5D (TENT5D, FAM46D, K23035): human TENT5D
* poly(A) RNA polymerase Cid12 (CID12, K11700)
* poly(A) RNA polymerase GLD2 (PAPD4, GLD2, K14079): human TENT2
* poly(A) polymerase (pcnB, K00970): E. coli pcnB
* terminal nucleotidyltransferase 5C (TENT5C, FAM46C, K23034): human TENT5C

History
* EC 2.7.7.19 created 1965

References
* AUGUST JT et al. Ribonucleic acid-dependent ribonucleotide incorporation. I. Purification and properties of the enzyme. J Biol Chem 237:3786-93 (1962) PMID:13965521
* EDMONDS M and ABRAMS R. Polynucleotide biosynthesis: formation of a sequence of adenylate units from adenosine triphosphate by an enzyme from thymus nuclei. J Biol Chem 235:1142-9 (1960) PMID:13819354
* Gottesman ME and Canellakis ES. The terminal nucleotidyltransferases of calf thymus nuclei. J Biol Chem 241:4339-52 (1966) PMID:4288534
* KRAKOW JS et al. Studies on the incorporation of deoxyribonucleic acid. Biochim Biophys Acta 55:639-50 (1962) PMID:14459258
* Mans RJ and Walter TJ. Transfer RNA-primed oligoadenylate synthesis in maize seedlings. II. Primer, substrate and metal specificities and size of product. Biochim Biophys Acta 247:113-21 (1971) PMID:4946277
* Sheldon R et al. Detection of polyadenylic acid sequences in viral and eukaryotic RNA(polu(U)-cellulose columns-poly(U) filters-fiberglass-HeLa cells-bacteriophage T4). Proc Natl Acad Sci U S A 69:417-21 (1972) PMID:4501121
